nicotine degradation IV

Source: MetaCyc pathway diagram

Processes:
1. a reduced [NADPH-hemoprotein reductase] + (S)-nicotine + O2 => an oxidized [NADPH-hemoprotein reductase] + 2'-hydroxynicotine + H2O
   catalysed by: IIA3 [endoplasmic reticulum membrane]
2. 2'-hydroxynicotine => pseudooxynicotine
3. O2 + pseudooxynicotine + H2O => methylamine + 4-oxo-4-(pyridin-3-yl)butanal + hydrogen peroxide
   catalysed by: NicA (needs or is activated by FMN, Ca2+, Co2+) (inhibited by Ag+, Cu2+, Hg2+); Pao (needs or is activated by FAD) (inhibited by Hg2+, Co2+, Cu2+, Ag+)
4. H2O + NADP+ + 4-oxo-4-(pyridin-3-yl)butanal => 4-oxo-4-(3-pyridyl)-butanoate + NADPH + 2 H+
   catalysed by: NicA (needs or is activated by Ca2+, FMN, Co2+) (inhibited by Hg2+, Cu2+, Ag+); Sap
5. norcotinine => 4-oxo-4-(3-pyridyl)-butanamide
6. 4-oxo-4-(3-pyridyl)-butanamide => 4-oxo-4-(3-pyridyl)-butanoate
7. A(H2) + 4-oxo-4-(3-pyridyl)-butanoate => 4-hydroxy-4-(3-pyridyl)-butanoate + A
8. 4-hydroxy-4-(3-pyridyl)-butanoate => 4-(3-pyridyl)-3-butenoate
9. 4-(3-pyridyl)-3-butenoate + A(H2) => 4-(3-pyridyl)-butanoate + A
10. H2O + A + (S)-nicotine => formaldehyde + A(H2) + nornicotine
11. nornicotine + 2 A + H2O => norcotinine + H+ + 2 A(H2)
12. 4-(3-pyridyl)-butanoate => 3-pyridylacetate
13. an [oxidized flavoprotein] + (S)-nicotine => a [reduced flavoprotein] + nicotine-Δ1'5'-iminium ion
   catalysed by: IIA3 [endoplasmic reticulum membrane] (inhibited by coumarin [endoplasmic reticulum membrane])
14. O2 + nicotine-Δ1'5'-iminium ion + H2O => H+ + cotinine + hydrogen peroxide
   catalysed by: aldehyde oxidase (inhibited by raloxifene)
15. NADPH + (S)-nicotine + O2 => nicotine-1'-N-oxide + H2O + NADP+
   catalysed by: FMO 3
16. (S)-nicotine + UDP-α-D-glucuronate => UDP + nicotine-glucuronide
   catalysed by: UGT-1D
17. (S)-nicotine + SAM => SAH + nicotine isomethonium ion
   catalysed by: indolethylamine N-methyltransferase

Identifier: PWY66-201
